MNXR171321: reaction in the MetaNetX namespace

Reaction: N-terminal L-cysteinyl-[protein] + [protein]-C-terminal glycyl cholesterol ester = glycyl-L-cysteinyl-[protein] + cholesterol
Not balanced or not checked.
Compounds:
- N-terminal L-cysteinyl-[protein] (MNXM1090525; rheaG:12707)
- [protein]-C-terminal glycyl cholesterol ester (MNXM1091065; rheaG:15369)
- glycyl-L-cysteinyl-[protein] (MNXM1091068; rheaG:15374)
- cholesterol (MNXM726122; chebi:16113), C27H46O, charge 0, SMILES CC(C)CCC[C@@H](C)[C@H]1CC[C@H]2[C@@H]3CC=C4C[C@@H](O)CC[C@]4(C)[C@H]3CC[C@]12C

The same reaction in each source database:
- Rhea 59504: glycyl-L-cysteinyl-[protein] + cholesterol + H(+) = [protein]-C-terminal glycyl cholesterol ester + N-terminal L-cysteinyl-[protein]
